Pathway: D-alanine biosynthesis
Organism: Verminephrobacter eiseniae (strain EF01-2)

Class: Amino-acid biosynthesis

Sub-pathway: D-alanine from L-alanine
Step 1 of 1: Alanine racemase, gene alr (Veis_4337), UniProt A1WQY3, EC 5.1.1.1
  L-alanine = D-alanine [RHEA:20249]
  Cofactors: pyridoxal 5'-phosphate
  Function: Catalyzes the interconversion of L-alanine and D-alanine. May also act on other amino acids.
  Evidence for the pathway: by sequence model
